L-threonine biosynthesis: steps and enzymes across species

Class: Amino-acid biosynthesis. Curated in 482 organisms.

Sub-pathway: L-threonine from L-aspartate
Step 1 of 5:
- Aspartokinase (EC 2.7.2.4), 27 proteins: L-aspartate + ATP = 4-phospho-L-aspartate + ADP
- Bifunctional aspartokinase/homoserine dehydrogenase (EC 2.7.2.4, 1.1.1.3), 4 proteins: L-homoserine + NADP(+) = L-aspartate 4-semialdehyde + NADPH + H(+); L-homoserine + NAD(+) = L-aspartate 4-semialdehyde + NADH + H(+); L-aspartate + ATP = 4-phospho-L-aspartate + ADP
- Bifunctional aspartokinase/homoserine dehydrogenase 1 (EC 2.7.2.4, 1.1.1.3), 2 proteins: L-homoserine + NADP(+) = L-aspartate 4-semialdehyde + NADPH + H(+); L-homoserine + NAD(+) = L-aspartate 4-semialdehyde + NADH + H(+); L-aspartate + ATP = 4-phospho-L-aspartate + ADP
- Bifunctional aspartokinase/homoserine dehydrogenase 1, chloroplastic (EC 2.7.2.4, 1.1.1.3), 2 proteins: L-homoserine + NADP(+) = L-aspartate 4-semialdehyde + NADPH + H(+); L-homoserine + NAD(+) = L-aspartate 4-semialdehyde + NADH + H(+); L-aspartate + ATP = 4-phospho-L-aspartate + ADP
- Bifunctional aspartokinase/homoserine dehydrogenase 2, chloroplastic (EC 2.7.2.4, 1.1.1.3), 2 proteins: L-homoserine + NADP(+) = L-aspartate 4-semialdehyde + NADPH + H(+); L-homoserine + NAD(+) = L-aspartate 4-semialdehyde + NADH + H(+); L-aspartate + ATP = 4-phospho-L-aspartate + ADP
- Aspartate kinase (EC 2.7.2.4), 2 proteins: L-aspartate + ATP = 4-phospho-L-aspartate + ADP
- Bifunctional aspartokinase/homoserine dehydrogenase 2 (EC 2.7.2.4, 1.1.1.3), 1 protein: L-homoserine + NADP(+) = L-aspartate 4-semialdehyde + NADPH + H(+); L-homoserine + NAD(+) = L-aspartate 4-semialdehyde + NADH + H(+); L-aspartate + ATP = 4-phospho-L-aspartate + ADP
- Aspartokinase 1, chloroplastic (EC 2.7.2.4), 1 protein: L-aspartate + ATP = 4-phospho-L-aspartate + ADP
- Aspartokinase 2, chloroplastic (EC 2.7.2.4), 1 protein: L-aspartate + ATP = 4-phospho-L-aspartate + ADP
- Aspartokinase 3, chloroplastic (EC 2.7.2.4), 1 protein: L-aspartate + ATP = 4-phospho-L-aspartate + ADP
- Aspartokinase 1 (EC 2.7.2.4), 1 protein: L-aspartate + ATP = 4-phospho-L-aspartate + ADP
- Aspartokinase 2 (EC 2.7.2.4), 1 protein: L-aspartate + ATP = 4-phospho-L-aspartate + ADP
- Aspartokinase 3 (EC 2.7.2.4), 1 protein: L-aspartate + ATP = 4-phospho-L-aspartate + ADP
- Bifunctional aspartokinase/homoserine dehydrogenase, chloroplastic (EC 2.7.2.4, 1.1.1.3), 1 protein: L-homoserine + NADP(+) = L-aspartate 4-semialdehyde + NADPH + H(+); L-homoserine + NAD(+) = L-aspartate 4-semialdehyde + NADH + H(+); L-aspartate + ATP = 4-phospho-L-aspartate + ADP
- Aspartate kinase Ask_LysC (EC 2.7.2.4), 1 protein: L-aspartate + ATP = 4-phospho-L-aspartate + ADP
- Probable aspartokinase (EC 2.7.2.4), 1 protein: L-aspartate + ATP = 4-phospho-L-aspartate + ADP
Step 2 of 5:
- Aspartate-semialdehyde dehydrogenase (EC 1.2.1.11), 53 proteins: L-aspartate 4-semialdehyde + phosphate + NADP(+) = 4-phospho-L-aspartate + NADPH + H(+)
- Aspartate-semialdehyde dehydrogenase 1 (EC 1.2.1.11), 1 protein: L-aspartate 4-semialdehyde + phosphate + NADP(+) = 4-phospho-L-aspartate + NADPH + H(+)
- Aspartate-semialdehyde dehydrogenase 2 (EC 1.2.1.11), 1 protein: L-aspartate 4-semialdehyde + phosphate + NADP(+) = 4-phospho-L-aspartate + NADPH + H(+)
Step 3 of 5:
- Homoserine dehydrogenase (EC 1.1.1.3), 22 proteins: L-homoserine + NADP(+) = L-aspartate 4-semialdehyde + NADPH + H(+); L-homoserine + NAD(+) = L-aspartate 4-semialdehyde + NADH + H(+)
- Bifunctional aspartokinase/homoserine dehydrogenase (EC 2.7.2.4, 1.1.1.3), 4 proteins: L-homoserine + NADP(+) = L-aspartate 4-semialdehyde + NADPH + H(+); L-homoserine + NAD(+) = L-aspartate 4-semialdehyde + NADH + H(+); L-aspartate + ATP = 4-phospho-L-aspartate + ADP
- Bifunctional aspartokinase/homoserine dehydrogenase 1 (EC 2.7.2.4, 1.1.1.3), 2 proteins: L-homoserine + NADP(+) = L-aspartate 4-semialdehyde + NADPH + H(+); L-homoserine + NAD(+) = L-aspartate 4-semialdehyde + NADH + H(+); L-aspartate + ATP = 4-phospho-L-aspartate + ADP
- Bifunctional aspartokinase/homoserine dehydrogenase 1, chloroplastic (EC 2.7.2.4, 1.1.1.3), 2 proteins: L-homoserine + NADP(+) = L-aspartate 4-semialdehyde + NADPH + H(+); L-homoserine + NAD(+) = L-aspartate 4-semialdehyde + NADH + H(+); L-aspartate + ATP = 4-phospho-L-aspartate + ADP
- Bifunctional aspartokinase/homoserine dehydrogenase 2, chloroplastic (EC 2.7.2.4, 1.1.1.3), 2 proteins: L-homoserine + NADP(+) = L-aspartate 4-semialdehyde + NADPH + H(+); L-homoserine + NAD(+) = L-aspartate 4-semialdehyde + NADH + H(+); L-aspartate + ATP = 4-phospho-L-aspartate + ADP
- Bifunctional aspartokinase/homoserine dehydrogenase 2 (EC 2.7.2.4, 1.1.1.3), 1 protein: L-homoserine + NADP(+) = L-aspartate 4-semialdehyde + NADPH + H(+); L-homoserine + NAD(+) = L-aspartate 4-semialdehyde + NADH + H(+); L-aspartate + ATP = 4-phospho-L-aspartate + ADP
- Bifunctional aspartokinase/homoserine dehydrogenase, chloroplastic (EC 2.7.2.4, 1.1.1.3), 1 protein: L-homoserine + NADP(+) = L-aspartate 4-semialdehyde + NADPH + H(+); L-homoserine + NAD(+) = L-aspartate 4-semialdehyde + NADH + H(+); L-aspartate + ATP = 4-phospho-L-aspartate + ADP
Step 4 of 5:
- Homoserine kinase (EC 2.7.1.39), 440 proteins: L-homoserine + ATP = O-phospho-L-homoserine + ADP + H(+)
Step 5 of 5:
- Threonine synthase (EC 4.2.3.1), 26 proteins: O-phospho-L-homoserine + H2O = L-threonine + phosphate
- Threonine synthase 1, chloroplastic (EC 4.2.3.1), 1 protein: O-phospho-L-homoserine + H2O = L-threonine + phosphate
- Threonine synthase 2, chloroplastic (EC 4.2.3.1), 1 protein: O-phospho-L-homoserine + H2O = L-threonine + phosphate
- Threonine synthase, chloroplastic (EC 4.2.3.1), 1 protein: O-phospho-L-homoserine + H2O = L-threonine + phosphate
